Organism: Mus musculus (Mouse)

Member: Acetyl-CoA acetyltransferase, cytosolic, gene Acat2, UniProt Q8CAY6, EC 2.3.1.9
  acetoacetyl-CoA + CoA => 2 acetyl-CoA [RHEA:21036]
  Location: Cytoplasm, cytosol
  Evidence for the pathway: by similarity
Member: Acyl-coenzyme A thioesterase 1, gene Acot1, UniProt O55137, EC 3.1.2.-, 3.1.2.2
  hexadecanoyl-CoA + H2O => hexadecanoate + CoA + H(+) [RHEA:16645] PMID:11694534
  decanoyl-CoA + H2O => decanoate + CoA + H(+) [RHEA:40059] PMID:11694534
  dodecanoyl-CoA + H2O => dodecanoate + CoA + H(+) [RHEA:30135] PMID:11694534
  tetradecanoyl-CoA + H2O => tetradecanoate + CoA + H(+) [RHEA:40119] PMID:11694534
  octadecanoyl-CoA + H2O => octadecanoate + CoA + H(+) [RHEA:30139] PMID:11694534
  eicosanoyl-CoA + H2O => eicosanoate + CoA + H(+) [RHEA:40147] PMID:11694534
  (9Z)-octadecenoyl-CoA + H2O => (9Z)-octadecenoate + CoA + H(+) [RHEA:40139] PMID:11694534
  (9Z)-hexadecenoyl-CoA + H2O => (9Z)-hexadecenoate + CoA + H(+) [RHEA:40131] PMID:11694534
  (9E)-octadecenoyl-CoA + H2O => (9E)-octadecenoate + CoA + H(+) [RHEA:40723] PMID:11694534
  Location: Cytoplasm, cytosol
  Function: Catalyzes the hydrolysis of acyl-CoAs into free fatty acids and coenzyme A (CoASH), regulating their respective intracellular levels. More active towards saturated and unsaturated long chain fatty acyl-CoAs (C12-C20).
  Evidence for the pathway: curator inference (PMID:11694534)
Member: Acyl-coenzyme A thioesterase 11, gene Acot11, UniProt Q8VHQ9, EC 3.1.2.-, 3.1.2.2
  hexadecanoyl-CoA + H2O => hexadecanoate + CoA + H(+) [RHEA:16645]
  tetradecanoyl-CoA + H2O => tetradecanoate + CoA + H(+) [RHEA:40119]
  dodecanoyl-CoA + H2O => dodecanoate + CoA + H(+) [RHEA:30135]
  butanoyl-CoA + H2O => butanoate + CoA + H(+) [RHEA:40111]
  Location: Mitochondrion matrix. Cytoplasm
  Function: Has an acyl-CoA thioesterase activity with a preference for the long chain fatty acyl-CoA thioesters hexadecanoyl-CoA/palmitoyl-CoA and tetradecanoyl-CoA/myristoyl-CoA which are the main substrates in the mitochondrial beta-oxidation pathway.
  Evidence for the pathway: by similarity
Member: Acetyl-coenzyme A thioesterase, gene Acot12, UniProt Q9DBK0, EC 3.1.2.1
  acetyl-CoA + H2O => acetate + CoA + H(+) [RHEA:20289]
  butanoyl-CoA + H2O => butanoate + CoA + H(+) [RHEA:40111]
  hexanoyl-CoA + H2O => hexanoate + CoA + H(+) [RHEA:40115]
  Regulation: Allosterically regulated by ATP (activator) and ADP (inhibitor) (By similarity). Cold labile, it dissociates into inactive monomers at low temperature (By similarity).
  Location: Cytoplasm, cytosol
  Evidence for the pathway: by similarity
Member: Acyl-coenzyme A thioesterase 2, mitochondrial, gene Acot2, UniProt Q9QYR9, EC 3.1.2.2
  hexadecanoyl-CoA + H2O => hexadecanoate + CoA + H(+) [RHEA:16645] PMID:25114170
  tetradecanoyl-CoA + H2O => tetradecanoate + CoA + H(+) [RHEA:40119] PMID:25114170
  octadecanoyl-CoA + H2O => octadecanoate + CoA + H(+) [RHEA:30139]
  eicosanoyl-CoA + H2O => eicosanoate + CoA + H(+) [RHEA:40147]
  decanoyl-CoA + H2O => decanoate + CoA + H(+) [RHEA:40059]
  dodecanoyl-CoA + H2O => dodecanoate + CoA + H(+) [RHEA:30135]
  (9Z)-octadecenoyl-CoA + H2O => (9Z)-octadecenoate + CoA + H(+) [RHEA:40139] PMID:25114170
  (9Z)-hexadecenoyl-CoA + H2O => (9Z)-hexadecenoate + CoA + H(+) [RHEA:40131]
  (9E)-octadecenoyl-CoA + H2O => (9E)-octadecenoate + CoA + H(+) [RHEA:40723]
  (9Z,12Z)-octadecadienoyl-CoA + H2O => (9Z,12Z)-octadecadienoate + CoA + H(+) [RHEA:40143] PMID:25114170
  Location: Mitochondrion matrix
  Function: Catalyzes the hydrolysis of acyl-CoAs into free fatty acids and coenzyme A (CoASH), regulating their respective intracellular levels (PubMed:25114170). Displays higher activity toward long chain acyl CoAs (C14-C20) (PubMed:25114170). The enzyme is involved in enhancing the hepatic fatty acid oxidation in mitochondria (PubMed:25114170).
  Evidence for the pathway: experimental (PMID:25114170)
Member: Acyl-coenzyme A thioesterase 3, gene Acot3, UniProt Q9QYR7, EC 3.1.2.2
  hexadecanoyl-CoA + H2O => hexadecanoate + CoA + H(+) [RHEA:16645] PMID:15007068
  decanoyl-CoA + H2O => decanoate + CoA + H(+) [RHEA:40059] PMID:15007068, PMID:16940157
  dodecanoyl-CoA + H2O => dodecanoate + CoA + H(+) [RHEA:30135] PMID:15007068, PMID:16940157
  tetradecanoyl-CoA + H2O => tetradecanoate + CoA + H(+) [RHEA:40119] PMID:15007068, PMID:16940157
  octadecanoyl-CoA + H2O => octadecanoate + CoA + H(+) [RHEA:30139] PMID:15007068, PMID:16940157
  eicosanoyl-CoA + H2O => eicosanoate + CoA + H(+) [RHEA:40147] PMID:15007068, PMID:16940157
  (9Z)-octadecenoyl-CoA + H2O => (9Z)-octadecenoate + CoA + H(+) [RHEA:40139] PMID:15007068, PMID:16940157
  (9Z,12Z)-octadecadienoyl-CoA + H2O => (9Z,12Z)-octadecadienoate + CoA + H(+) [RHEA:40143] PMID:15007068, PMID:16940157
  (5Z,8Z,11Z,14Z)-eicosatetraenoyl-CoA + H2O => (5Z,8Z,11Z,14Z)-eicosatetraenoate + CoA + H(+) [RHEA:40151] PMID:15007068, PMID:16940157
  tetracosanoyl-CoA + H2O => tetracosanoate + CoA + H(+) [RHEA:40787] PMID:15007068
  hexacosanoyl-CoA + H2O => hexacosanoate + CoA + H(+) [RHEA:40791] PMID:15007068
  docosanoyl-CoA + H2O => docosanoate + CoA + H(+) [RHEA:40783] PMID:15007068
  (9Z)-hexadecenoyl-CoA + H2O => (9Z)-hexadecenoate + CoA + H(+) [RHEA:40131] PMID:15007068
  Location: Peroxisome
  Function: Catalyzes the hydrolysis of acyl-CoAs into free fatty acids and coenzyme A (CoASH), regulating their respective intracellular levels (PubMed:15007068, PubMed:16940157). Mainly active on long-chain acyl-CoAs (PubMed:15007068, PubMed:16940157). May have a function in termination of beta-oxidation of fatty acids (PubMed:16940157).
  Evidence for the pathway: curator inference (PMID:15007068, PMID:16940157)
Member: Peroxisomal succinyl-coenzyme A thioesterase, gene Acot4, UniProt Q8BWN8, EC 3.1.2.3
  succinyl-CoA + H2O => succinate + CoA + H(+) [RHEA:11516] PMID:16141203, PMID:16940157
  glutaryl-CoA + H2O => glutarate + CoA + H(+) [RHEA:40575] PMID:16141203, PMID:16940157
  Location: Peroxisome
  Function: Catalyzes the hydrolysis of acyl-CoAs into free fatty acids and coenzyme A (CoASH), regulating their respective intracellular levels (PubMed:16141203, PubMed:16940157). In contrast to its human ortholog, functions essentially as a succinyl-CoA thioesterase with no activity with medium to long chain saturated acyl-CoAs and with a low activity toward glutaryl-CoA (PubMed:16141203, PubMed:16940157).
  Evidence for the pathway: curator inference (PMID:16141203, PMID:16940157)
Member: Acyl-coenzyme A thioesterase 5, gene Acot5, UniProt Q6Q2Z6, EC 3.1.2.2
  hexadecanoyl-CoA + H2O => hexadecanoate + CoA + H(+) [RHEA:16645] PMID:15007068, PMID:16940157
  decanoyl-CoA + H2O => decanoate + CoA + H(+) [RHEA:40059] PMID:15007068, PMID:16940157
  octanoyl-CoA + H2O => octanoate + CoA + H(+) [RHEA:30143] PMID:15007068, PMID:16940157
  dodecanoyl-CoA + H2O => dodecanoate + CoA + H(+) [RHEA:30135] PMID:15007068, PMID:16940157
  tetradecanoyl-CoA + H2O => tetradecanoate + CoA + H(+) [RHEA:40119] PMID:15007068, PMID:16940157
  octadecanoyl-CoA + H2O => octadecanoate + CoA + H(+) [RHEA:30139] PMID:15007068, PMID:16940157
  eicosanoyl-CoA + H2O => eicosanoate + CoA + H(+) [RHEA:40147] PMID:15007068, PMID:16940157
  (9Z)-octadecenoyl-CoA + H2O => (9Z)-octadecenoate + CoA + H(+) [RHEA:40139] PMID:16940157, PMID:15007068
  (9Z,12Z)-octadecadienoyl-CoA + H2O => (9Z,12Z)-octadecadienoate + CoA + H(+) [RHEA:40143] PMID:16940157, PMID:15007068
  (5Z,8Z,11Z,14Z)-eicosatetraenoyl-CoA + H2O => (5Z,8Z,11Z,14Z)-eicosatetraenoate + CoA + H(+) [RHEA:40151] PMID:15007068, PMID:16940157
  (9Z)-hexadecenoyl-CoA + H2O => (9Z)-hexadecenoate + CoA + H(+) [RHEA:40131] PMID:15007068
  Location: Peroxisome
  Function: Catalyzes the hydrolysis of acyl-CoAs into free fatty acids and coenzyme A (CoASH), regulating their respective intracellular levels (PubMed:16940157). Mainly active on medium-chain acyl-CoAs (PubMed:15007068). Seems to be involved in intraperoxisomal regulation of acyl-CoA levels, but not CoASH levels (PubMed:15007068). May have a function in termination of beta-oxidation of fatty acids (PubMed:15007068).
  Evidence for the pathway: curator inference (PMID:15007068, PMID:16940157)
Member: Acyl-coenzyme A thioesterase 6, gene Acot6, UniProt Q32Q92, EC 3.1.2.-
  pristanoyl-CoA + H2O => 2,6,10,14-tetramethylpentadecanoate + CoA + H(+) [RHEA:40415] PMID:17613526
  phytanoyl-CoA + H2O => 3,7,11,15-tetramethylhexadecanoate + CoA + H(+) [RHEA:40419] PMID:17613526
  Location: Peroxisome
  Evidence for the pathway: curator inference (PMID:17613526)
Member: Cytosolic acyl coenzyme A thioester hydrolase, gene Acot7, UniProt Q91V12, EC 3.1.2.2
  a long-chain fatty acyl-CoA + H2O => a long-chain fatty acid + CoA + H(+) [RHEA:67680] PMID:15288813
  hexadecanoyl-CoA + H2O => hexadecanoate + CoA + H(+) [RHEA:16645] PMID:15288813
  dodecanoyl-CoA + H2O => dodecanoate + CoA + H(+) [RHEA:30135]
  tetradecanoyl-CoA + H2O => tetradecanoate + CoA + H(+) [RHEA:40119]
  decanoyl-CoA + H2O => decanoate + CoA + H(+) [RHEA:40059]
  octanoyl-CoA + H2O => octanoate + CoA + H(+) [RHEA:30143]
  octadecanoyl-CoA + H2O => octadecanoate + CoA + H(+) [RHEA:30139]
  (9Z)-octadecenoyl-CoA + H2O => (9Z)-octadecenoate + CoA + H(+) [RHEA:40139]
  Location: [Isoform A]: Cytoplasm, cytosol. [Isoform D]: Cytoplasm, cytosol
  Evidence for the pathway: curator inference (PMID:15288813)
Member: Acyl-coenzyme A thioesterase 8, gene Acot8, UniProt P58137, EC 3.1.2.1, 3.1.2.11, 3.1.2.2, 3.1.2.3, 3.1.2.5, 3.1.2.27
  choloyl-CoA + H2O => cholate + CoA + H(+) [RHEA:14541] PMID:11673457
  chenodeoxycholoyl-CoA + H2O => chenodeoxycholate + CoA + H(+) [RHEA:31511] PMID:11673457
  acetyl-CoA + H2O => acetate + CoA + H(+) [RHEA:20289] PMID:11673457
  malonyl-CoA + H2O => malonate + CoA + H(+) [RHEA:40219] PMID:11673457, PMID:16141203
  acetoacetyl-CoA + H2O => acetoacetate + CoA + H(+) [RHEA:15673] PMID:11673457
  propanoyl-CoA + H2O => propanoate + CoA + H(+) [RHEA:40103] PMID:11673457
  butanoyl-CoA + H2O => butanoate + CoA + H(+) [RHEA:40111] PMID:11673457
  succinyl-CoA + H2O => succinate + CoA + H(+) [RHEA:11516] PMID:16141203
  glutaryl-CoA + H2O => glutarate + CoA + H(+) [RHEA:40575] PMID:16141203
  hexanoyl-CoA + H2O => hexanoate + CoA + H(+) [RHEA:40115] PMID:11673457
  hexanedioyl-CoA + H2O => hexanedioate + CoA + H(+) [RHEA:40583] PMID:16141203
  octanoyl-CoA + H2O => octanoate + CoA + H(+) [RHEA:30143] PMID:11673457
  octanedioyl-CoA + H2O => octanedioate + CoA + H(+) [RHEA:40587] PMID:16141203
  decanoyl-CoA + H2O => decanoate + CoA + H(+) [RHEA:40059] PMID:11673457
  decanedioyl-CoA + H2O => decanedioate + CoA + H(+) [RHEA:40591] PMID:16141203
  dodecanoyl-CoA + H2O => dodecanoate + CoA + H(+) [RHEA:30135] PMID:11673457
  dodecanedioyl-CoA + H2O => dodecanedioate + CoA + H(+) [RHEA:40595] PMID:16141203
  tetradecanoyl-CoA + H2O => tetradecanoate + CoA + H(+) [RHEA:40119] PMID:11673457
  (9Z)-tetradecenoyl-CoA + H2O => (9Z)-tetradecenoate + CoA + H(+) [RHEA:40135] PMID:11673457
  hexadecanoyl-CoA + H2O => hexadecanoate + CoA + H(+) [RHEA:16645] PMID:11673457
  (9Z)-hexadecenoyl-CoA + H2O => (9Z)-hexadecenoate + CoA + H(+) [RHEA:40131] PMID:11673457
  octadecanoyl-CoA + H2O => octadecanoate + CoA + H(+) [RHEA:30139] PMID:11673457
  (9Z)-octadecenoyl-CoA + H2O => (9Z)-octadecenoate + CoA + H(+) [RHEA:40139] PMID:11673457
  (9Z,12Z)-octadecadienoyl-CoA + H2O => (9Z,12Z)-octadecadienoate + CoA + H(+) [RHEA:40143] PMID:11673457
  eicosanoyl-CoA + H2O => eicosanoate + CoA + H(+) [RHEA:40147] PMID:11673457
  (5Z,8Z,11Z,14Z)-eicosatetraenoyl-CoA + H2O => (5Z,8Z,11Z,14Z)-eicosatetraenoate + CoA + H(+) [RHEA:40151] PMID:11673457
  4,8-dimethylnonanoyl-CoA + H2O => 4,8-dimethylnonanoate + CoA + H(+) [RHEA:40223] PMID:11673457
  2,6-dimethylheptanoyl-CoA + H2O => 2,6-dimethylheptanoate + CoA + H(+) [RHEA:59952]
  (3S)-3-hydroxy-3-methylglutaryl-CoA + H2O => 3-hydroxy-3-methylglutarate + CoA + H(+) [RHEA:16305] PMID:11673457
  3alpha,7alpha,12alpha-trihydroxy-5beta-cholestan-26-oyl-CoA + H2O => 3alpha,7alpha,12alpha-trihydroxy-5beta-cholestan-26-oate + CoA + H(+) [RHEA:59936] PMID:11673457
  2-methyloctadecanoyl-CoA + H2O => 2-methyloctadecanoate + CoA + H(+) [RHEA:59940] PMID:11673457
  prostaglandin F2alpha-CoA + H2O => prostaglandin F2alpha + CoA + H(+) [RHEA:59948] PMID:11673457
  Regulation: Inhibited by CoASH (IC(50)=10-15 uM). Also inhibited by cysteine-reactive agents.
  Location: Peroxisome matrix
  Evidence for the pathway: curator inference (PMID:11673457)
Member: Acyl-coenzyme A thioesterase 9, mitochondrial, gene Acot9, UniProt Q9R0X4, EC 3.1.2.-, 3.1.2.2
  butanoyl-CoA + H2O => butanoate + CoA + H(+) [RHEA:40111] PMID:23864032
  propanoyl-CoA + H2O => propanoate + CoA + H(+) [RHEA:40103] PMID:23864032
  hexadecanoyl-CoA + H2O => hexadecanoate + CoA + H(+) [RHEA:16645] PMID:23864032
  octanoyl-CoA + H2O => octanoate + CoA + H(+) [RHEA:30143] PMID:23864032
  decanoyl-CoA + H2O => decanoate + CoA + H(+) [RHEA:40059] PMID:23864032
  tetradecanoyl-CoA + H2O => tetradecanoate + CoA + H(+) [RHEA:40119] PMID:10383425, PMID:23864032
  4,8-dimethylnonanoyl-CoA + H2O => 4,8-dimethylnonanoate + CoA + H(+) [RHEA:40223] PMID:23864032
  3-methylbutanoyl-CoA + H2O => 3-methylbutanoate + CoA + H(+) [RHEA:66984] PMID:23864032
  2-methylpropanoyl-CoA + H2O => 2-methylpropanoate + CoA + H(+) [RHEA:40799] PMID:23864032
  Regulation: Strongly inhibited by NADH and CoA.
  Location: Mitochondrion. Mitochondrion matrix. Mitochondrion inner membrane
  Function: Mitochondrial acyl-CoA thioesterase. Catalyzes the hydrolysis of acyl-CoAs into free fatty acids and coenzyme A (CoA), regulating their respective intracellular levels (PubMed:10383425, PubMed:23864032). Shows a clear preference for hydrophobic short-, medium-, and long-chain saturated acyl-CoAs with some activity also with short-chain dicarboxylic CoA esters (PubMed:10383425, PubMed:23864032). Regulates both mitochondrial lipid and amino acid metabolism (PubMed:23864032, PubMed:31676684, PubMed:32498134).
  Evidence for the pathway: experimental (PMID:23864032)
Member: Alpha-methylacyl-CoA racemase, gene Amacr, UniProt O09174, EC 5.1.99.4
  a (2S)-2-methylacyl-CoA <=> a (2R)-2-methylacyl-CoA [RHEA:12657]
  (25R)-3alpha,7alpha,12alpha-trihydroxy-5beta-cholestan-26-oyl-CoA <=> (25S)-3alpha,7alpha,12alpha-trihydroxy-5beta-cholestan-26-oyl-CoA [RHEA:40455]
  (2R,6)-dimethylheptanoyl-CoA => (2S,6)-dimethylheptanoyl-CoA [RHEA:46732]
  (2R)-pristanoyl-CoA => (2S)-pristanoyl-CoA [RHEA:40447]
  Location: Peroxisome. Mitochondrion
  Function: Catalyzes the interconversion of (R)- and (S)-stereoisomers of alpha-methyl-branched-chain fatty acyl-CoA esters (By similarity). Acts only on coenzyme A thioesters, not on free fatty acids, and accepts as substrates a wide range of alpha-methylacyl-CoAs, including pristanoyl-CoA, trihydroxycoprostanoyl-CoA (an intermediate in bile acid synthesis), and arylpropionic acids like the anti-inflammatory drug ibuprofen (2-(4-isobutylphenyl)propionic acid) but neither 3-methyl-branched nor linear-chain acyl-CoAs (By similarity).
Member: Cytochrome P450 1A1, gene Cyp1a1, UniProt P00184, EC 1.14.14.1, 4.2.1.152
  an alcohol + oxidized [NADPH--hemoprotein reductase] + H2O + H(+) => an organic molecule + reduced [NADPH--hemoprotein reductase] + O2 [RHEA:17149]
  estrone + reduced [NADPH--hemoprotein reductase] + O2 => 2-hydroxyestrone + oxidized [NADPH--hemoprotein reductase] + H2O + H(+) [RHEA:47208]
  estrone + reduced [NADPH--hemoprotein reductase] + O2 => 4-hydroxyestrone + oxidized [NADPH--hemoprotein reductase] + H2O + H(+) [RHEA:47292]
  estrone + reduced [NADPH--hemoprotein reductase] + O2 => 6alpha-hydroxyestrone + oxidized [NADPH--hemoprotein reductase] + H2O + H(+) [RHEA:47308]
  estrone + reduced [NADPH--hemoprotein reductase] + O2 => 15alpha-hydroxyestrone + oxidized [NADPH--hemoprotein reductase] + H2O + H(+) [RHEA:47312]
  estrone + reduced [NADPH--hemoprotein reductase] + O2 => 16alpha-hydroxyestrone + oxidized [NADPH--hemoprotein reductase] + H2O + H(+) [RHEA:47204]
  17beta-estradiol + reduced [NADPH--hemoprotein reductase] + O2 => 2-hydroxy-17beta-estradiol + oxidized [NADPH--hemoprotein reductase] + H2O + H(+) [RHEA:47212]
  17beta-estradiol + reduced [NADPH--hemoprotein reductase] + O2 => 4-hydroxy-17beta-estradiol + oxidized [NADPH--hemoprotein reductase] + H2O + H(+) [RHEA:47280]
  17beta-estradiol + reduced [NADPH--hemoprotein reductase] + O2 => 6alpha-hydroxy-17beta-estradiol + oxidized [NADPH--hemoprotein reductase] + H2O + H(+) [RHEA:47284]
  17beta-estradiol + reduced [NADPH--hemoprotein reductase] + O2 => 7alpha-hydroxy-17beta-estradiol + oxidized [NADPH--hemoprotein reductase] + H2O + H(+) [RHEA:47288]
  17beta-estradiol + reduced [NADPH--hemoprotein reductase] + O2 => 15alpha-hydroxy-17beta-estradiol + oxidized [NADPH--hemoprotein reductase] + H2O + H(+) [RHEA:47276]
  (5Z,8Z,11Z)-eicosatrienoate + reduced [NADPH--hemoprotein reductase] + O2 => 19-hydroxy-(5Z,8Z,11Z)-eicosatrienoate + oxidized [NADPH--hemoprotein reductase] + H2O + H(+) [RHEA:50076]
  (5Z,8Z,11Z,14Z)-eicosatetraenoate + reduced [NADPH--hemoprotein reductase] + O2 => 16-hydroxy-(5Z,8Z,11Z,14Z)-eicosatetraenoate + oxidized [NADPH--hemoprotein reductase] + H2O + H(+) [RHEA:49972]
  (5Z,8Z,11Z,14Z)-eicosatetraenoate + reduced [NADPH--hemoprotein reductase] + O2 => 17-hydroxy-(5Z,8Z,11Z,14Z)-eicosatetraenoate + oxidized [NADPH--hemoprotein reductase] + H2O + H(+) [RHEA:49968]
  (5Z,8Z,11Z,14Z)-eicosatetraenoate + reduced [NADPH--hemoprotein reductase] + O2 => 18-hydroxy-(5Z,8Z,11Z,14Z)-eicosatetraenoate + oxidized [NADPH--hemoprotein reductase] + H2O + H(+) [RHEA:39811]
  (5Z,8Z,11Z,14Z)-eicosatetraenoate + reduced [NADPH--hemoprotein reductase] + O2 => 19-hydroxy-(5Z,8Z,11Z,14Z)-eicosatetraenoate + oxidized [NADPH--hemoprotein reductase] + H2O + H(+) [RHEA:39759]
  (5Z,8Z,11Z,14Z,17Z)-eicosapentaenoate + reduced [NADPH--hemoprotein reductase] + O2 => 19-hydroxy-(5Z,8Z,11Z,14Z,17Z)-eicosapentaenoate + oxidized [NADPH--hemoprotein reductase] + H2O + H(+) [RHEA:39787]
  (5Z,8Z,11Z,14Z)-eicosatetraenoate + reduced [NADPH--hemoprotein reductase] + O2 => (8R,9S)-epoxy-(5Z,11Z,14Z)-eicosatrienoate + oxidized [NADPH--hemoprotein reductase] + H2O + H(+) [RHEA:49884]
  (5Z,8Z,11Z,14Z)-eicosatetraenoate + reduced [NADPH--hemoprotein reductase] + O2 => (11R,12S)-epoxy-(5Z,8Z,14Z)-eicosatrienoate + oxidized [NADPH--hemoprotein reductase] + H2O + H(+) [RHEA:49880]
  (5Z,8Z,11Z,14Z)-eicosatetraenoate + reduced [NADPH--hemoprotein reductase] + O2 => (14S,15R)-epoxy-(5Z,8Z,11Z)-eicosatrienoate + oxidized [NADPH--hemoprotein reductase] + H2O + H(+) [RHEA:49856]
  (5Z,8Z,11Z,14Z)-eicosatetraenoate + reduced [NADPH--hemoprotein reductase] + O2 => (14R,15S)-epoxy-(5Z,8Z,11Z)-eicosatrienoate + oxidized [NADPH--hemoprotein reductase] + H2O + H(+) [RHEA:49860]
  (5Z,8Z,11Z,14Z,17Z)-eicosapentaenoate + reduced [NADPH--hemoprotein reductase] + O2 => (17R,18S)-epoxy-(5Z,8Z,11Z,14Z)-eicosatetraenoate + oxidized [NADPH--hemoprotein reductase] + H2O + H(+) [RHEA:39779]
  (4Z,7Z,10Z,13Z,16Z,19Z)-docosahexaenoate + reduced [NADPH--hemoprotein reductase] + O2 => (19S,20R)-epoxy-(4Z,7Z,10Z,13Z,16Z)-docosapentaenoate + oxidized [NADPH--hemoprotein reductase] + H2O + H(+) [RHEA:52124]
  (4Z,7Z,10Z,13Z,16Z,19Z)-docosahexaenoate + reduced [NADPH--hemoprotein reductase] + O2 => (19R,20S)-epoxy-(4Z,7Z,10Z,13Z,16Z)-docosapentaenoate + oxidized [NADPH--hemoprotein reductase] + H2O + H(+) [RHEA:52120]
  all-trans-retinol + reduced [NADPH--hemoprotein reductase] + O2 => all-trans-retinal + oxidized [NADPH--hemoprotein reductase] + 2 H2O + H(+) [RHEA:42092]
  all-trans-retinal + reduced [NADPH--hemoprotein reductase] + O2 => all-trans-retinoate + oxidized [NADPH--hemoprotein reductase] + H2O + 2 H(+) [RHEA:42088]
  (13S)-hydroperoxy-(9Z,11E)-octadecadienoate => 13-oxo-(9Z,11E)-octadecadienoate + H2O [RHEA:48716]
  (12S)-hydroperoxy-(5Z,8Z,10E,14Z)-eicosatetraenoate => 12-oxo-(5Z,8Z,10E,14Z)-eicosatetraenoate + H2O [RHEA:37947]
  (15S)-hydroperoxy-(5Z,8Z,11Z,13E)-eicosatetraenoate => 15-oxo-(5Z,8Z,11Z,13E)-eicosatetraenoate + H2O [RHEA:48636]
  (5S)-hydroperoxy-(6E,8Z,11Z,14Z)-eicosatetraenoate => 5-oxo-(6E,8Z,11Z,14Z)-eicosatetraenoate + H2O [RHEA:48632]
  Cofactors: heme
  Location: Endoplasmic reticulum membrane; Peripheral membrane protein. Mitochondrion inner membrane; Peripheral membrane protein. Microsome membrane; Peripheral membrane protein. Cytoplasm
  Function: A cytochrome P450 monooxygenase involved in the metabolism of various endogenous substrates, including fatty acids, steroid hormones and vitamins. Mechanistically, uses molecular oxygen inserting one oxygen atom into a substrate, and reducing the second into a water molecule, with two electrons provided by NADPH via cytochrome P450 reductase (CPR; NADPH-ferrihemoprotein reductase). Catalyzes the hydroxylation of carbon-hydrogen bonds. Exhibits high catalytic activity for the formation of hydroxyestrogens from estrone (E1) and 17beta-estradiol (E2), namely 2-hydroxy E1 and E2, as well as D-ring hydroxylated E1 and E2 at the C15alpha and C16alpha positions. Displays different regioselectivities for polyunsaturated fatty acids (PUFA) hydroxylation. Catalyzes the epoxidation of double bonds of certain PUFA. Converts arachidonic acid toward epoxyeicosatrienoic acid (EET) regioisomers, 8,9-, 11,12-, and 14,15-EET, that function as lipid mediators in the vascular system. Displays an absolute stereoselectivity in the epoxidation of eicosapentaenoic acid (EPA) producing the 17(R),18(S) enantiomer. May play an important role in all-trans retinoic acid biosynthesis in extrahepatic tissues. Catalyzes two successive oxidative transformation of all-trans retinol to all-trans retinal and then to the active form all-trans retinoic acid. May also participate in eicosanoids metabolism by converting hydroperoxide species into oxo metabolites (lipoxygenase-like reaction, NADPH-independent).
  Evidence for the pathway: by similarity
Member: Cytochrome P450 2E1, gene Cyp2e1, UniProt Q05421, EC 1.14.14.1, 1.14.13.n7
  an organic molecule + reduced [NADPH--hemoprotein reductase] + O2 => an alcohol + oxidized [NADPH--hemoprotein reductase] + H2O + H(+) [RHEA:17149]
  (5Z,8Z,11Z)-eicosatrienoate + reduced [NADPH--hemoprotein reductase] + O2 => 19-hydroxy-(5Z,8Z,11Z)-eicosatrienoate + oxidized [NADPH--hemoprotein reductase] + H2O + H(+) [RHEA:50076]
  (5Z,8Z,11Z,14Z,17Z)-eicosapentaenoate + reduced [NADPH--hemoprotein reductase] + O2 => 19-hydroxy-(5Z,8Z,11Z,14Z,17Z)-eicosapentaenoate + oxidized [NADPH--hemoprotein reductase] + H2O + H(+) [RHEA:39787]
  (4Z,7Z,10Z,13Z,16Z,19Z)-docosahexaenoate + reduced [NADPH--hemoprotein reductase] + O2 => 21-hydroxy-(4Z,7Z,10Z,13Z,16Z,19Z)-docosahexaenoate + oxidized [NADPH--hemoprotein reductase] + H2O + H(+) [RHEA:50088]
  dodecanoate + reduced [NADPH--hemoprotein reductase] + O2 => 11-hydroxydodecanoate + oxidized [NADPH--hemoprotein reductase] + H2O + H(+) [RHEA:39751]
  tetradecanoate + reduced [NADPH--hemoprotein reductase] + O2 => 13-hydroxytetradecanoate + oxidized [NADPH--hemoprotein reductase] + H2O + H(+) [RHEA:50096]
  4-nitrophenol + NADPH + O2 + H(+) => 4-nitrocatechol + NADP(+) + H2O [RHEA:26205]
  Cofactors: heme
  Regulation: The omega-1 hydroxylase activity is stimulated by cytochrome b5.
  Location: Endoplasmic reticulum membrane; Peripheral membrane protein. Microsome membrane; Peripheral membrane protein. Mitochondrion inner membrane; Peripheral membrane protein
  Evidence for the pathway: by similarity
Member: Cytochrome P450 2S1, gene Cyp2s1, UniProt Q9DBX6, EC 1.14.14.-, 4.2.1.152, 5.3.99.5
  all-trans-retinoate + reduced [NADPH--hemoprotein reductase] + O2 => all-trans-5,6-epoxyretinoate + oxidized [NADPH--hemoprotein reductase] + H2O + H(+) [RHEA:55860]
  all-trans-retinoate + reduced [NADPH--hemoprotein reductase] + O2 => all-trans-4-hydroxyretinoate + oxidized [NADPH--hemoprotein reductase] + H2O + H(+) [RHEA:51984]
  (5S)-hydroperoxy-(6E,8Z,11Z,14Z)-eicosatetraenoate => 5-oxo-(6E,8Z,11Z,14Z)-eicosatetraenoate + H2O [RHEA:48632]
  (12S)-hydroperoxy-(5Z,8Z,10E,14Z)-eicosatetraenoate => 12-oxo-(5Z,8Z,10E,14Z)-eicosatetraenoate + H2O [RHEA:37947]
  (15S)-hydroperoxy-(5Z,8Z,11Z,13E)-eicosatetraenoate => 15-oxo-(5Z,8Z,11Z,13E)-eicosatetraenoate + H2O [RHEA:48636]
  prostaglandin H2 => thromboxane A2 [RHEA:17137]
  prostaglandin H2 => (12S)-hydroxy-(5Z,8E,10E)-heptadecatrienoate + malonaldehyde [RHEA:48644]
  (13S)-hydroperoxy-(9Z,11E)-octadecadienoate => 13-oxo-(9Z,11E)-octadecadienoate + H2O [RHEA:48716]
  Cofactors: heme
  Location: Endoplasmic reticulum membrane; Peripheral membrane protein. Microsome membrane; Peripheral membrane protein
  Evidence for the pathway: by similarity

Pathway: fatty acid metabolism (lipid metabolism) in Mus musculus (Mouse). (part 1 of 2)
